A compound

Properties
Formula: C15H18O7
Exact mass: 310.1053
Mol weight: 310.2992

Classification
Phytochemical compounds > Terpenoids > Sesquiterpenoids (C15) > Others

This compound is Mellitoxin.
KEGG compound C09502
Also called: Hyenanchin

Cross-references
CAS: 3484-46-6
PubChem: 11693
ChEBI: 6737
KNApSAcK: C00003324
3DMET: B03026
NIKKAJI: J9.859K
